MNXR194620: steroid C-25 hydroxylase

Reaction: AH2 + cholesta-5,7-dien-3beta,25-diol = A + 7-dehydrocholesterol + H2O
Not balanced or not checked.
Compounds:
- AH2 (MNXM1105763; chebi:17499), H4*, charge 0, SMILES [H][*]([H])([H])[H]
- cholesta-5,7-dien-3beta,25-diol (MNXM745142; chebi:137057), C27H44O2, charge 0, SMILES C[C@H](CCCC(C)(C)O)[C@H]1CC[C@H]2C3=CC=C4C[C@@H](O)CC[C@]4(C)[C@H]3CC[C@]12C
- A (MNXM35; chebi:13193), H4*, charge 0, SMILES [H][*]([H])([H])[H]
- 7-dehydrocholesterol (MNXM730454; chebi:17759), C27H44O, charge 0, SMILES CC(C)CCC[C@@H](C)[C@H]1CC[C@H]2C3=CC=C4C[C@@H](O)CC[C@]4(C)[C@H]3CC[C@]12C
- H2O (WATER; mnx:WATER), H2O, charge 0, SMILES [H]O[H]
EC numbers: 1.17.99.10 (steroid C-25 hydroxylase)

The same reaction in each source database:
- Rhea 66540: 7-dehydrocholesterol + A + H2O = cholesta-5,7-dien-3beta,25-diol + AH2
